RHEA:59416: tryptamine + O2 + H2O = indole-3-acetaldehyde + H2O2 + NH4(+)

Left side:
- tryptamine [tryptaminium]: CHEBI:57887; formula C10H13N2, charge 1; SMILES [NH3+]CCc1c[nH]c2ccccc12
- O2 [dioxygen]: CHEBI:15379; formula O2, charge 0; SMILES O=O
- H2O [water]: CHEBI:15377; formula H2O, charge 0; SMILES O
Right side:
- indole-3-acetaldehyde [indol-3-ylacetaldehyde]: CHEBI:18086; formula C10H9NO, charge 0; SMILES O=CCc1c[nH]c2ccccc12
- H2O2 [hydrogen peroxide]: CHEBI:16240; formula H2O2, charge 0; SMILES OO
- NH4(+) [ammonium]: CHEBI:28938; formula H4N, charge 1; SMILES [NH4+]
Reaction SMILES (left to right): [NH3+]CCC1=CNC2=C1/C=C\C=C/2.O=O.[H]O[H]>>[H]C(=O)CC1=CNC2=C1C=CC=C2.[H]OO[H].[H][N+]([H])([H])[H]
Status: approved, chemically balanced.
Gene Ontology function: GO:0008131 primary methylamine oxidase activity
Cross-references: MetaCyc RXN-1401; KEGG R02173
Specific form of: a primary methyl amine + O2 + H2O = an aldehyde + H2O2 + NH4(+) (RHEA:16153)

Enzymes curated in Swiss-Prot (12 proteins, 10 organisms):
- Homo sapiens (Human): AOC2, Amine oxidase [copper-containing] 2 (O75106; physiological direction left-to-right; experimental; PMID:19588076); MAOA, Amine oxidase [flavin-containing] A (P21397; by similarity)
- Rattus norvegicus (Rat): Maoa, Amine oxidase [flavin-containing] A (P21396; experimental; PMID:9162023)
- Bos taurus (Bovine): MAOA, Amine oxidase [flavin-containing] A (P21398; by similarity)
- Canis lupus familiaris (Dog) (Canis familiaris): MAOA, Amine oxidase [flavin-containing] A (P58027; by similarity)
- Danio rerio (Zebrafish) (Brachydanio rerio): mao, Amine oxidase [flavin-containing] (Q6NSN2; by similarity)
- Equus caballus (Horse): MAOA, Amine oxidase [flavin-containing] A (Q5NU32; by similarity)
- Mus musculus (Mouse): Maoa, Amine oxidase [flavin-containing] A (Q64133; by similarity); Aoc2, Amine oxidase [copper-containing] 2 (Q812C9; physiological direction left-to-right; by similarity)
- Ovis aries (Sheep): MAOA, Amine oxidase [flavin-containing] A (O18851; by similarity)
- Pongo abelii (Sumatran orangutan) (Pongo pygmaeus abelii): MAOA, Amine oxidase [flavin-containing] A (Q5RE60; by similarity)
- Sus scrofa (Pig): MAOA, Amine oxidase [flavin-containing] A (Q6Q2J0; by similarity)

Literature: PMID:29637260, PMID:8443155, PMID:9162023, PMID:19588076
